Pathway figure: Group I Paks as components of the Ncad/Cdo signaling pathway
Paper: Group I Paks Promote Skeletal Myoblast Differentiation In Vivo and In Vitro. Giselle A. Joseph, et al. Mol Cell Biol. 2017 Feb 15;37(4):e00222-16. PMC5288579, FIG 10
Automatic matches of the figure's words to Homo sapiens gene names (unchecked): CDH2, CTNNB1, CDC42, PAK2, PAK1

Caption: Model of group I Paks as components of the Ncad/Cdo signaling pathway. Ncad ligation triggers assembly of signaling modules for Cdc42 and p38 MAPK on the intracellular region of the Ncad coreceptor Cdo. Cdo-dependent activation of Cdc42 activates Pak1 and Pak2, initiating a MAPK cascade that culminates in activation of p38, which in turn promotes muscle-specific gene expression and myogenic differentiation. TAK1 and ASK1 are the likely MAP3Ks in the pathway (), and MKK3 and MKK6 are promyogenic, direct activators of p38 kinases (), although the work in this paper does not demonstrate that these kinases are those that reside between group I Paks and p38.
